Smc1b (MGI:MGI:2154049)
GO-CAM causal activity model. Organism: Mus musculus.

Annotated activities:
- Smc1b has DNA binding [PMID 11564881]
- Smc1b acts causally upstream of or within meiotic cell cycle [PMID 12759374]
- Smc1b acts causally upstream of or within sister chromatid cohesion [PMID 11564881]
- Smc1b has protein binding; input Smc3 [PMID 11564881]
- Smc1b has protein binding; input Rec8 [PMID 12759374]
- Smc1b has protein binding; input Sycp3 [PMID 12759374]
Other statements:
- Smc1b (located in chromosome, centromeric region) [PMID 11564881]
- Smc1b (located in condensed nuclear chromosome (part of spermatocyte)) [PMID 22164254]
- Smc1b (located in lateral element (part of primary oocyte; part of germ cell of ovary)) [PMID 15870106]
- Smc1b (located in lateral element (part of spermatocyte)) [PMID 22711701]
- Smc1b (located in synaptonemal complex (part of spermatocyte)) [PMID 16968740]
- Smc1b (located in synaptonemal complex) [PMID 11564881]
- Smc1b (part of meiotic cohesin complex (part of oocyte)) [PMID 22164254]
- Smc1b (part of meiotic cohesin complex (part of spermatocyte)) [PMID 21743440]